PflR regulon
Shewanella halifaxensis HAW-EB4, RegPrecise 3

Biological process: Formate metabolism
Effector: Formate
Regulator family: LysR
Regulator locus tag: Shal_2589
Regulog: PflR - Shewanellaceae
Regulator type: Transcription factor
Regulation mode: activator (repressor)
Size: 3 genes in 3 operons
Method: comparative genomics reconstruction; positions are relative to the first gene's start codon

Regulated operons:
- focA. Site: CATCAGGATATTTGATA at -158 (score 5.1). Genes: focA (Shal_2590): Formate efflux transporter (TC 2.A.44 family).
- pflR. Site: CATCAATTTTATTGATA at -62 (score 5.8). Genes: pflR (Shal_2589): Predicted transcriptional regulator for formate metabolism, LysR family.
- pflX. Site: ATTCAAGAATATTGATA at -276 (score 5.2). Genes: pflX (Shal_2591): hypothetical protein.
